A pathway in Rattus norvegicus.

Steps of the pathway:
- Tfpi -| Group object (F3, F7)
- Tfpi -| Group object (F5, F10)
- Group object (F3, F7) -> Group object (F5, F10)
- Clot -> fibrin degredation products (with Plg; dashed line)
- Vascular injury -> Group object (F3, F7) (dashed line)
- Serpind1 -| F2
- F2 -> F2r
- F2 -> Fgb
- F2 -> Thbd + F11 + F13b
- F2r -> Platelet, monocyte, lymphocyte, endothelial cells, smooth muscle cells activation etc. (dashed line)
- Thbd -> Group object (Pros1, Proc)
- Group object (Pros1, Proc) -> Serpine1
- Serpine1 -| Plat
- F10 -> F2
- F9 -> Group object (F5, F10)
- Fibrin monomer is linked to F13b
- Group object (Serpina1, Serpina5, Serpinc1, A2m) -| Group object (RGD:727845 (F8), RGD:621759 (Vwf), F9)
- Group object (Serpina1, Serpina5, Serpinc1, A2m) -| F11
- F11 -> Group object (RGD:727845 (F8), RGD:621759 (Vwf), F9)
- A2m -| Group object (Pros1, Proc)
- Proc -> F5 + Group object (RGD:727845 (F8), RGD:621759 (Vwf), F9)
- F5 is linked to F5
- Group object (Plat, Plau) -> Plg
- Plg -> C3 Convertase (dashed line)
- C3 Convertase -> Group object (H2-Bf (Cfb), C3)
- C3 Convertase -> Hc
- C3 Convertase -> Group object (Cr2, Crry (Cr1l))
- Hc -> Cell lysis (promoted by C7; dashed line)
- Plau -> Plaur
- Plaur -> Cell adhesion, migration, proliferation, etc. (dashed line)
- Collagen, basement membrane, activated platelets, etc. -> F12 (dashed line)
- F12 -> F11
- F12 -> Plg + Klkb1
- F12 <-> Bradykinin (also taking part, side not shown in the drawing: Plg; promoted by Kng1 (Kng2))
- F12 -> Group object (H2-Bf (Cfb), C3) (dashed line)
- Bradykinin -> Bdkrb1
- Bdkrb1 -> Cell adhesion, migration, proliferation, etc. (dashed line)
- Klkb1 -> Kng1 (Kng2)
- Serpinf2 -| Plg
- Group object (Daf1 (Cd55), Daf2, Crry (Cr1l), Mcp (Cd46)) -| C3 Convertase
- Cfh -| Group object (H2-Bf (Cfb), C3)
- Cfi -| C3 Convertase
- Cd59 (Cd59b) -| C9
- C3 -> C3 Convertase
- Zymosan insulin, etc. -> Group object (H2-Bf (Cfb), C3) (dashed line)
- Mbl1 -> Group object (C2, C4a) (promoted by Group object (Masp2, Masp1))
- Group object (C2, C4a) -> C3 Convertase
- Group object (C2, C4a) -> Group object (C3ar1, C5r1 (C5ar1)) (with Hc, C3 Convertase)
- Antibody/antigen complex is linked to Group object (C1qb, C1qg (C1qc), C1qa, C1r, C1s)
- Group object (C1qb, C1qg (C1qc), C1qa, C1r, C1s) -> Group object (C2, C4a)
- C4bp -| Group object (C2, C4a)
- RGD:735225 (Serping1) -| C1s

Also drawn, without a connecting line: Adn (Cfd); C6; C8b

Gene products (61): F13b, Cfi, F8, Masp2, C7, Serpina1, F3, Plat, Plau, Cd55, Serpine1, Cfb, Serpina5, Pros1, C1qb, Cr1l, Hc, Cr2, C9, Cfd, C6, F5, Serpinc1, Thbd, Kng2, C2, Vwf, C1qc, C3, Serping1, Plaur, C1qa, Cfh, Serpinf2, F11, Tfpi, Masp1, C3ar1, Proc, C5ar1, C4a, F2r, Bdkrb1, Cd46, A2m, C8b, Serpind1, Cd59b, F2, Cpb2, Klkb1, Fgb, Plg, C4bp, F9, F12, C1r, F10, C1s, Mbl1, F7

Small molecules: Bradykinin

Pathway name: Complement and coagulation cascades
Rattus norvegicus pathway, WikiPathways WP547
Classified as: coagulation cascade pathway; complement system pathway

The complement system is a proteolytic cascade in blood plasma and a mediator of innate immunity, a nonspecific defense mechanism against pathogens. There are three pathways of complement activation: the classical pathway, the lectin pathway, and the alternative pathway. All of these pathways generate a crucial enzymatic activity that, in turn, generates the effector molecules of complement. The main consequences of complement activation are the opsonization of pathogens, the recruitment of inflammatory and immunocompetent cells, and the direct killing of pathogens. Blood coagulation is another series of proenzyme-to-serine protease conversions, culminating the formation of thrombin, the enzyme responsible for the conversion of soluble fibrinogen to the insoluble fibrin clot. Protease-activated receptors, such as those activated by thrombin, are members of G protein-coupled receptors and function as a mediator of innate immunity. The kallikrein-kinin system is an endogenous metabolic cascade, triggering of which results in the release of vasoactive kinins (bradykinin-related peptides). Kinin peptides are implicated in many physiological and pathological processes including the regulation of blood pressure and sodium homeostasis, inflammatory processes, and the cardioprotective effects of preconditioning.
Source: KEGG

Diagram labels: Coagulation Cascade; Extrinsic pathway; Cross-linked; fibrin polymer; Degredation; Kinin kallikrein system; Fibrinolytic system; Complement Cascade; Alternative Pathway; Lectin Pathway; C3b/Bb; C4b/2a; membrane attack complex; C3b; Classical Pathway; C4a; C3a; C5a; Mediators; C3b/4b, C3b, C3d